Signaling mechanisms responsible for promotion of cell survival mediated by HGF–Met pathway
HGF–Met Pathway in Regeneration and Drug Discovery. Kunio Matsumoto, et al. Biomedicines. 2014 Dec;2(4):275-300. PMC5344275, Figure 2

Text mining of the figure suggests these Homo sapiens genes: HGF, FAS, GAB1, BAX, BAD
